Reaction: diphosphate (MNXM11) + Adenylyl-glutamine-synthases (MNXM491083) = ATP (MNXM3) + Glutamine-synthases (MNXM525959)
Not balanced or not checked.
Compounds:
- diphosphate (MNXM11; chebi:33019), HO7P2, charge -3, SMILES [H]OP(=O)([O-])OP(=O)([O-])[O-]
- Adenylyl-glutamine-synthases (MNXM491083; seedM:cpd22313)
- ATP (MNXM3; chebi:30616), C10H12N5O13P3, charge -4, SMILES NC1=NC=NC2=C1N=CN2[C@@H]1O[C@H](COP(=O)([O-])OP(=O)([O-])OP(=O)([O-])[O-])[C@@H](O)[C@H]1O
- Glutamine-synthases (MNXM525959; seedM:cpd27178)

The same reaction in each source database:
- ModelSEED: ATP + Glutamine-synthases = PPi + Adenylyl-glutamine-synthases

Names: glutamine-synthetase adenylyltransferase; ATP:[L-glutamate:ammonia ligase (ADP-forming)] adenylyltransferase; ATP:glutamine synthetase adenylyltransferase; GSADENYLATION-RXN.c; [glutamate-ammonia-ligase] adenylyltransferase; adenosine triphosphate:glutamine synthetase adenylyltransferase; [glutamine synthetase] adenylyltransferase
EC numbers: 2.7.7.42 ([glutamine synthetase] adenylyltransferase)
Source identifiers: ModelSEED rxn19873
MetaNetX MNXR175500
